Cell Wall Integrity (CWI) pathway
Stressing out or stressing in: Intracellular pathways for SAPK activation. Jongmin Lee, et al. Curr Genet. ;65(2):417-421. PMC6447071, F3

The Cell Wall Integrity (CWI) pathway. In response to cell wall stress, cell surface sensors initiate signaling though the SAPK cascade. B. Mechanism of Mpk1 activation by genotoxic stress. A DNA damage signal drives ubiquitination and proteolysis of Msg5, the dual-specificity protein phosphatase that maintains Mpk1 in a low-activity state. This shifts the equilibrium to phosphorylated (active) Mpk1 and relies on basal phosphorylation of Mpk1 by the redundant MEKs, Mkk1 and Mkk2.

Text mining of the figure suggests these Homo sapiens genes: MID2, ROM1, PRKCH, MAP2K1, MAP2K2, MAPK9
